Three Major Downstream Signaling Pathways of EGFR
Atlas-Guided Nanocarrier Strategies Targeting Spatial NTRK2/MAPK Signaling in EGFR-TKI-Resistant Niches of Esophageal Squamous Cell Carcinoma. Xiusen Zhang, et al. Pharmaceutics. 2026 Feb;18(2). PMC12944126, F3

Schematic Diagram of the Three Major Downstream Signaling Pathways of EGFR. Created with BioRender.com. T, J. (2025) https://BioRender.com/izlqd3d. Note: (1) RAS-RAF-MEK-ERK (MAPK pathway); (2) PI3K-AKT-mTOR pathway; (3) JAK-STAT pathway

Text mining of the figure suggests these Homo sapiens genes: EGFR, JAK1, JAK2, STAT1, MTOR, STAT3
